A KEGG ortholog group

Functional classification
- KEGG Orthology (KO) > Brite Hierarchies > Protein families: metabolism > Peptidases and inhibitors
- KEGG Orthology (KO) > Brite Hierarchies > Protein families: genetic information processing > Ubiquitin system
- Enzymes > 3. Hydrolases > 3.4  Acting on peptide bonds (peptidases) > 3.4.19  Omega peptidases > 3.4.19.12  ubiquitinyl hydrolase 1
- Peptidases and inhibitors > Cysteine peptidases > Family C19: ubiquitin-specific protease family
- Ubiquitin system > Deubiquitinating enzyme (DUB) > Ubiquitin-specific proteases (UBPs) > UBP/USP

This ortholog is ubiquitin carboxyl-terminal hydrolase 20/33.
KEGG ortholog K11848
Symbol: USP20_33
EC: 3.4.19.12

Genes in model organisms
- Homo sapiens (human): USP20, USP33
- Mus musculus (house mouse): Usp33, Usp20
- Drosophila melanogaster (fruit fly): Usp20-33
- Rattus norvegicus (rat): Usp33, Usp20
- Danio rerio (zebrafish): usp20, usp33

Cross-references
- GO: 0004843

References
- Berthouze M et al. The deubiquitinases USP33 and USP20 coordinate beta2 adrenergic receptor recycling and resensitization. EMBO J 28:1684-96 (2009) doi:10.1038/emboj.2009.128
